D-galactose-1-phosphate uridylyltransferase (3-hydroxy-3-methylglutaryl-CoA transporter, ?, UniProt Z0Z000)

Organism: not recorded

Function:
3-hydroxy-3-methylglutaryl-CoA transporter is a predicted transporter localized to the mitochondria inner membrane that is theorized to import 3-hydroxy-3-methylglutaryl-CoA into the mitochondrial matrix from the cytosol.

Reactions catalysed:
Galactose 1-phosphate + Uridine diphosphate glucose <=> Glucose 1-phosphate + UDP-galactose